Left side:
- a cardiolipin [cardiolipin(2−)] (inside): CHEBI:62237; formula C13H16O17P2R4, charge -2; SMILES [1*]C(=O)OC[C@H](COP(=O)([O-])OCC(O)COP(=O)([O-])OC[C@@H](COC([3*])=O)OC([4*])=O)OC([2*])=O
Right side:
- a cardiolipin [cardiolipin(2−)] (outside): CHEBI:62237; formula C13H16O17P2R4, charge -2; SMILES [1*]C(=O)OC[C@H](COP(=O)([O-])OCC(O)COP(=O)([O-])OC[C@@H](COC([3*])=O)OC([4*])=O)OC([2*])=O
Reaction SMILES (left to right): [1*]C(=O)OC[C@H](COP(=O)([O-])OCC(O)COP(=O)([O-])OC[C@@H](COC([3*])=O)OC([4*])=O)OC([2*])=O>>[1*]C(=O)OC[C@H](COP(=O)([O-])OCC(O)COP(=O)([O-])OC[C@@H](COC([3*])=O)OC([4*])=O)OC([2*])=O
Status: approved, transport across a membrane, chemically balanced.

Enzymes curated in Swiss-Prot (6 proteins, 4 organisms):
- Homo sapiens (Human): NME4, Nucleoside diphosphate kinase D, mitochondrial (O00746; experimental; PMID:23150663); PLSCR3, Phospholipid scramblase 3 (Q9NRY6; physiological direction left-to-right; experimental; PMID:14573790, PMID:17226776, PMID:18358005)
- Columba livia (Rock dove): NME4, Nucleoside diphosphate kinase D, mitochondrial (P87355; by similarity)
- Mus musculus (Mouse): Plscr3, Phospholipid scramblase 3 (Q9JIZ9; physiological direction left-to-right; curator inference; PMID:21785166); Nme4, Nucleoside diphosphate kinase D, mitochondrial (Q9WV84; by similarity)
- Rattus norvegicus (Rat): Plscr3, Phospholipid scramblase 3 (Q6QBQ4; physiological direction left-to-right; by similarity)

Literature: PMID:23150663

These participants make up RHEA:38695: a cardiolipin(in) = a cardiolipin(out)
Cross-references: Reactome R-HSA-1482857.3
